Schematic diagram indicating the pathways of metabolism of exogenous glutamate taken up by astrocytes
PMC3863760
